Paper: PMC6660156
Pathway figure: Mixed U-5C-4CR/Ugi-4CR strategy derived macrocycle synthesis pathway
